# Protein VAC14 homolog (gene VAC14, UniProt Q08AM6, HMDBP14042); also called Tax1-binding protein 2

Organism: Homo sapiens
Specific function: The PI(3,5)P2 regulatory complex regulates both the synthesis and turnover of phosphatidylinositol 3,5-bisphosphate (PtdIns(3,5)P2). Acts as a positive activator of PIKfyve kinase activity. Also required to maintain normal levels of phosphatidylinositol 3-phosphate (PtdIns(3)P) and phosphatidylinositol 5-phosphate (PtdIns(5)P). Plays a role in the biogenesis of endosome carrier vesicles (ECV) / multivesicular bodies (MVB) transport intermediates from early endosomes.
Domains: Vac14_Fig4_bd (PF11916)

## Pathways
Human T-cell leukemia virus 1 infection (map05166); Viral carcinogenesis (map05203)

## Associated metabolites
PI(3,5)P2

## Gene Ontology
Biological process: phosphatidylinositol biosynthetic process; signal transduction; positive regulation of kinase activity; viral reproduction
Cellular component: extrinsic component of vacuolar membrane; PAS complex; cytosol; Golgi membrane; endoplasmic reticulum; intracellular membrane-bounded organelle; endosome membrane; early endosome membrane; late endosome membrane
Molecular function: signaling receptor activity; identical protein binding

## References
PMID 14702039, PMID 15489334, PMID 18669648, PMID 18691976, PMID 19369195, PMID 15616553, PMID 17556371, PMID 18950639, PMID 20068231, PMID 22814378, PMID 23186163, PMID 21269460, PMID 24275569, PMID 8611628, PMID 15542851, PMID 17161399, PMID 27292112